Heparan-glucuronate-terminal (cpd27236) in ModelSEED biochemistry

formula C7H10O6R, charge -1; SMILES *O[C@H]1O[C@H](C(=O)[O-])[C@@H](O)[C@H](O)[C@H]1C

Synonyms: beta-D-glucosyluronate-(1->4)-N-acetyl-alpha-D-glucosaminyl-(1->4)-beta-D-glucuronosyl-[proteoglycan]; beta-D-glucosyluronate-(1->4)-N-acetyl-alpha-D-glucosaminyl-[proteoglycan]; beta-D-glucosyluronate-[heparan sulfate]

MetaCyc Heparan-glucuronate-terminal

Formed in:
- UDPglucuronate + Heparan-NAc-glucosaminide <=> UDP + Heparan-glucuronate-terminal (rxn17575, EC 2.4.1.225)
Consumed in:
- UDP-N-acetylglucosamine + Heparan-glucuronate-terminal <=> UDP + H+ + Heparan-NAc-glucosaminide (rxn17573, EC 2.4.1.224)
- UDP-N-acetylglucosamine + beta-D-Glucuronosyl-(1->4)-N-acetyl-alpha-D-glucosaminylproteoglycan + Heparan-glucuronate-terminal <=> UDP + N-Acetyl-alpha-D-glucosaminyl-(1->4)-beta-D-glucuronosyl-(1->4)-N- acetyl-alpha-D-glucosaminylproteoglycan + Heparan-NAc-glucosaminide (rxn27516, EC 2.4.1.224)